Dnph1 (RGD:620382)
GO-CAM causal activity model. Organism: Rattus norvegicus.
Gene products: Dnph1

Activities:
1. activity of Dnph1 [PMID 17234634]
   is causally upstream of or within dGMP catabolic process [PMID 17234634]

2. 5-hydroxymethyl-dUMP N-hydrolase activity, enabled by Dnph1 [PMID 17234634]